Organism: Homo sapiens

Regulation collected from pathway and interaction resources:
1. XIAP (E3 ubiquitin-protein ligase XIAP) inhibits [this gene product] [BioGRID, CA1, Cui2007, DOMINO, HINT, HPRD, InnateDB, IntAct, Lit-BM-17, Macrophage, SIGNOR, SPIKE, Wang; PMID 11927604, 12624662, 16543147, 10508158, 9230442, 11257232, 9525868, 11157976, 11230124, 11257230, 11359776, 11447297, 12181739, 12529384, 15014070, 15200957, 15507451, 15650747, 17069460, 18723680, 19273858, 19559631, 23979166, 27927753, 33961781, 9384571, 9545235, 12874265, 25241761, 16869888, 17291493, 18521960, 19698783, 22072751, 22815893, 23074197, 26186194, 10548111, 11583623, 16189514]
2. CASP9 (Caspase-9) activates (majority of sources) or inhibits [this gene product] [ACSN, BioGRID, CA1, Cui2007, ELM, HINT, HPRD, InnateDB, IntAct, KEGG, KEGG-MEDICUS, Lit-BM-17, Macrophage, SIGNOR, SPIKE, Wang; PMID 10508159, 12792650, 16977332, 19465923, 19788417, 9390557, 9765224, 9812896, 17437405, 8900201, 11242052, 12620238, 15507451, 15941357, 18723680, 1067155, 11230124, 12181739, 25241761, 10708865, 15725726, 9708736, 15657060]
3. CASP8 (Caspase-8) activates [this gene product] [ACSN, CA1, Cui2007, DIP, HINT, HPRD, HPRD-phos, InnateDB, KEGG, KEGG-MEDICUS, Macrophage, SIGNOR, SPIKE, Wang; PMID 15755874, 23308069, 9765224, 8962078, 18669646, 11832478, 15014070, 15254227, 17179148, 18458084, 11437602, 9208847, 9501089, 9885230, 9950028, 10988287, 16964285, 21295084]
4. GZMB (Granzyme B) activates [this gene product] [BioGRID, HINT, HPRD, HPRD-phos, InnateDB, KEGG, SPIKE, Wang; PMID 17283187, 11696597, 12745270, 15569669, 16415351, 16495481, 17008916, 17179148, 19103589, 8700869, 8755496, 9233763, 9694885, 19254476]
5. BIRC2 (Baculoviral IAP repeat-containing protein 2) inhibits [this gene product] [BioGRID, CA1, Cui2007, HINT, HPRD, InnateDB, KEGG, Macrophage, SPIKE, Wang; PMID 11106668, 9384571, 11084335, 17069460, 19258326, 11382748, 12042762, 9990849, 16189514]
6. BIRC5 (Baculoviral IAP repeat-containing protein 5) inhibits (majority of sources) or activates [this gene product] [CA1, HINT, HPRD, InnateDB, SIGNOR, SPIKE, Wang; PMID 9384571, 11170436, 9850056, 16540654, 10587640, 11024045, 16189514]
7. AR (Androgen receptor) activates [this gene product] [HPRD, SPIKE, Wang; PMID 8626669, 9208847, 9535906, 16713569]
8. BIRC3 (Baculoviral IAP repeat-containing protein 3) inhibits [this gene product] [CA1, Cui2007, HINT, HPRD, InnateDB, SPIKE, Wang; PMID 9384571, 17069460, 12042762, 9990849]
9. BIRC6 (Dual E2 ubiquitin-conjugating enzyme/E3 ubiquitin-protein ligase BIRC6) inhibits [this gene product] [HINT, HPRD, SIGNOR, SPIKE; PMID 15200957, 15507451, 36758104, 36758106]
10. BIRC7 (Baculoviral IAP repeat-containing protein 7) inhibits [this gene product] [BioGRID, Cui2007, HINT, HPRD, SPIKE, Wang; PMID 23563149, 11024045, 11084335, 17145710]
11. CASP10 (Caspase-10) activates [this gene product] [Cui2007, HINT, HPRD, InnateDB, SPIKE, Wang; PMID 8755496, 8962078, 11717445, 9765224]
12. CDKN1A (Cyclin-dependent kinase inhibitor 1) inhibits [this gene product] [BioGRID, HINT, HPRD, KEGG, Lit-BM-17; PMID 9799125, 10022118, 9660939, 25241761]
13. APAF1 (Apoptotic protease-activating factor 1) activates [this gene product] [HPRD, InnateDB, IntAct, Lit-BM-17, SPIKE, Wang; PMID 11550094, 12874265, 21827945]
14. BCL2 (Apoptosis regulator Bcl-2) inhibits [this gene product] [HPRD, SPIKE, Wang; PMID 11948397, 9395403, 8663439]
15. CASP6 (Caspase-6) activates [this gene product] [BioGRID, Cui2007, ELM, HINT, HPRD, InnateDB, Lit-BM-17, Wang; PMID 8900201, 18723680, 25241761]
16. CASP8 complex activates [this gene product] [SIGNOR; PMID 10988287, 16964285, 21295084]
17. E2F1 (Transcription factor E2F1) activates [this gene product] [ACSN, SPIKE; PMID 12389032, 18319725, 18660752]
18. MAPK14 (Mitogen-activated protein kinase 14) inhibits [this gene product] [InnateDB, PhosphoSite, SIGNOR, iPTMnet, phosphoELM; PMID 14970175, 29414778, 33176141]
19. PAK2 (Serine/threonine-protein kinase PAK 2) acts on [this gene product] [ELM, HINT, HPRD, InnateDB, PhosphoPoint; PMID 9171063, 16204230, 9786869]
20. PRKDC (DNA-dependent protein kinase catalytic subunit) acts on [this gene product] [BioGRID, ELM, HINT, HPRD, PhosphoPoint; PMID 8804412, 8670824, 8642305]
21. STK4 (Serine/threonine-protein kinase 4) acts on [this gene product] [ELM, HPRD, PhosphoPoint; PMID 11278283, 11278782, 9545236]
22. AKT1 (RAC-alpha serine/threonine-protein kinase) activates [this gene product] [HPRD, InnateDB, PhosphoPoint, SPIKE, Wang; PMID 12124386, 17544405]
23. APAF1+CASP9+CYCS complex activates [this gene product] [SIGNOR; PMID 15657060, 9390557]
24. BMX (Cytoplasmic tyrosine-protein kinase BMX) acts on [this gene product] [HPRD, PhosphoPoint, SPIKE; PMID 11278797, 16189514]
25. CASP2 (Caspase-2) activates [this gene product] [HINT, Wang; PMID 11399776, 18723680]
26. CASP4 (Caspase-4) acts on [this gene product] [HPRD, HPRD-phos; PMID 9233763, 9694885]
27. CASP9 complex activates [this gene product] [SIGNOR; PMID 15657060, 9390557]
28. GORASP1 (Golgi reassembly-stacking protein 1) activates [this gene product] [HPRD, SPIKE, Wang; PMID 11815631, 16189514]
29. HTT (Huntingtin) inhibits [this gene product] [ELM, HINT, HPRD, Wang; PMID 16777606, 10770929]
30. IL16 (Pro-interleukin-16) activates [this gene product] [HPRD, Wang; PMID 10479680, 9422780]
31. NFE2L2 (Nuclear factor erythroid 2-related factor 2) activates [this gene product] [HPRD, NRF2ome, SPIKE, Wang; PMID 10510468, 16189514]
32. PTMA (Prothymosin alpha) activates [this gene product] [HPRD, Wang; PMID 10675528, 9334214]
33. RAD51 (DNA repair protein RAD51 homolog 1) activates [this gene product] [HPRD, Wang; PMID 10082566, 10998058]
34. RNF7 (RING-box protein 2) inhibits [this gene product] [InnateDB, SIGNOR; PMID 17217622, 23136067]
35. ROCK1 (Rho-associated protein kinase 1) activates [this gene product] [ELM, HINT, HPRD, PhosphoPoint, Wang; PMID 11283607, 18723680]
36. TXN (Thioredoxin) inhibits [this gene product] [ACSN, DIP, IntAct; PMID 10213689, 17606900]
37. VDR (Vitamin D3 receptor) activates [this gene product] [ELM, SPIKE; PMID 18832097, 18259074]
38. BAD (Bcl2-associated agonist of cell death) activates [this gene product] [REACH, Wang; PMID 31614827]
39. CASP1 (Caspase-1) activates [this gene product] [InnateDB, Wang; PMID 8700869]
40. CDK11B (Cyclin-dependent kinase 11B) acts on [this gene product] [HPRD, PhosphoPoint; PMID 9632733]
41. COPS6 (COP9 signalosome complex subunit 6) activates [this gene product] [InnateDB, Wang; PMID 17337451]
42. CRYAB (Alpha-crystallin B chain) activates [this gene product] [Cui2007, DIP, Wang; PMID 18669646]
43. EIF2AK2 (Interferon-induced, double-stranded RNA-activated protein kinase) acts on [this gene product] [HPRD, PhosphoPoint; PMID 11555640]
44. FYN (Tyrosine-protein kinase Fyn) acts on [this gene product] [HPRD, PhosphoPoint; PMID 10435619]
45. HSPB2 (Heat shock protein beta-2) inhibits [this gene product] [SPIKE; PMID 18266962]
46. LYN (Tyrosine-protein kinase Lyn) acts on [this gene product] [HPRD, PhosphoPoint; PMID 11526478]
47. MAP4K1 (Mitogen-activated protein kinase kinase kinase kinase 1) acts on [this gene product] [HPRD, PhosphoPoint; PMID 10602493]
48. MAPKAPK2 (MAP kinase-activated protein kinase 2) activates [this gene product] [SIGNOR; PMID 35554104]
49. MET (Hepatocyte growth factor receptor) acts on [this gene product] [HPRD, PhosphoPoint; PMID 15542841]
50. NAIP (Baculoviral IAP repeat-containing protein 1) inhibits [this gene product] [CA1, Cui2007, Wang; PMID 11896143]
51. PKN1 (Serine/threonine-protein kinase N1) acts on [this gene product] [HPRD, PhosphoPoint; PMID 9751706]
52. PKN2 (Serine/threonine-protein kinase N2) acts on [this gene product] [HPRD, PhosphoPoint; PMID 9368003]
53. PPP2CA (Serine/threonine-protein phosphatase 2A catalytic subunit alpha isoform) acts on [this gene product] [DEPOD, InnateDB; PMID 15569672]
54. PPP2CB (Serine/threonine-protein phosphatase 2A catalytic subunit beta isoform) acts on [this gene product] [DEPOD; PMID 15569672]
55. PPP2R5B (Serine/threonine-protein phosphatase 2A 56 kDa regulatory subunit beta isoform) activates [this gene product] [SIGNOR; PMID 15569672]
56. PRKCD (Protein kinase C delta type) activates [this gene product] [ELM, Wang; PMID 8557034]
57. PRKCQ (Protein kinase C theta type) acts on [this gene product] [HPRD, PhosphoPoint; PMID 9252332]
58. PRKCZ (Protein kinase C zeta type) acts on [this gene product] [HPRD, PhosphoPoint; PMID 11016947]
59. SLK (STE20-like serine/threonine-protein kinase) acts on [this gene product] [HPRD, PhosphoPoint; PMID 10611247]
60. STK24 (Serine/threonine-protein kinase 24) acts on [this gene product] [HPRD, PhosphoPoint; PMID 12107159]
61. STK3 (Serine/threonine-protein kinase 3) acts on [this gene product] [ELM, HPRD, PhosphoPoint; PMID 11278283]
62. WEE1 (Wee1-like protein kinase) acts on [this gene product] [HPRD, PhosphoPoint; PMID 9618490]
63. Signalling regulators without a cited paper, each activates [this gene product]: ANP32A [Cui2007, Wang]; APPL1+CASP9 [KEGG-MEDICUS]; BCL2L11, CAT, CYCS, IFNG, IL1R1, IL1R2, KITLG, LPAR1, LPAR3, NFATC2, PRNP, SSRP1, TNF, TNFRSF1A [Wang]; CASP12, EPHB2, MAPK1 [KEGG]; FADD [KEGG, Wang]
64. Signalling regulators without a cited paper, each inhibits [this gene product]: BAG6, COL1A1, FN1, IGF1, IL4, ITGB1, LAMA1 [Wang]; CDK1, PRKACA, PRKCA, SLC12A9 [KEGG]; HSPB1, ITGA1 [Cui2007, Wang]
65. TP53 (Cellular tumor antigen p53) induces transcription of [this gene product] [ExTRI, GEREDB, RegNetwork, TRED, TRRUST, DoRothEA confidence A; PMID 10893263, 15578696, 17363498, 18064040, 21859835, 22154326, 22178888, 23527225, 23677569, 24098340]
66. NKX3-1 (Homeobox protein Nkx-3.1) induces transcription of [this gene product] [ExTRI, GEREDB, GOA; PMID 15705778, 20599703, 21850191, 24961145]
67. SP1 (Transcription factor Sp1) induces transcription of [this gene product] [ARACNe-GTEx, ExTRI, TRRUST, DoRothEA confidence D; PMID 11773055, 18384375, 22975163]
68. FOXO1 (Forkhead box protein O1) induces transcription of [this gene product] [GEREDB, TFactS; PMID 15565601, 19050291]
69. FOXP3 (Forkhead box protein P3) induces transcription of [this gene product] [ExTRI, HTRIdb, NTNU.Curated; PMID 23201402, 20554955]
70. RUNX3 (Runt-related transcription factor 3) induces transcription of [this gene product] [TRRUST, DoRothEA confidence D; PMID 15930301, 19290488]
71. ATF2 (Cyclic AMP-dependent transcription factor ATF-2) induces transcription of [this gene product] [ExTRI, NTNU.Curated; PMID 21996423]
72. CTNNB1 (Catenin beta-1) represses transcription of [this gene product] [TFactS; PMID 12907606]
73. E2F1 (Transcription factor E2F1) induces transcription of [this gene product] [ExTRI, NTNU.Curated; PMID 22493456]
74. ING1 (Inhibitor of growth protein 1) induces transcription of [this gene product] [TRRUST; PMID 15662138]
75. ING4 (Inhibitor of growth protein 4) induces transcription of [this gene product] [TRRUST; PMID 19895734]
76. JUN (Transcription factor Jun) induces transcription of [this gene product] [ExTRI, NTNU.Curated; PMID 21996423]
77. NFKB1 (Nuclear factor NF-kappa-B p105 subunit) induces transcription of [this gene product] [TRRUST, DoRothEA confidence D; PMID 20056115]
78. NOTCH1 (Neurogenic locus notch homolog protein 1) induces transcription of [this gene product] [TFactS; PMID 15068794]
79. PHF10 (PHD finger protein 10) regulates transcription of [this gene product] [TRRUST; PMID 20530714]
80. PML (Protein PML) induces transcription of [this gene product] [TRRUST; PMID 16253165]
81. RBPJ (Recombining binding protein suppressor of hairless) induces transcription of [this gene product] [TFactS; PMID 15068794]
82. RELA (Transcription factor p65) induces transcription of [this gene product] [TRRUST, DoRothEA confidence D; PMID 20056115]
83. SIM2 (Single-minded homolog 2) induces transcription of [this gene product] [TRRUST, DoRothEA confidence D; PMID 21729534]
84. STAT3 (Signal transducer and activator of transcription 3) induces transcription of [this gene product] [SIGNOR; PMID 25787076]
85. TCF7L2 (Transcription factor 7-like 2) represses transcription of [this gene product] [TFactS; PMID 12907606]
86. Transcription factors without a cited paper, each induces transcription of [this gene product]: ETS1 [PAZAR, TFactS, DoRothEA confidence D]
87. hsa-miR-133a-3p targets the mRNA of [this gene product] [miRTarBase, ncRDeathDB; PMID 33639970, 25421410, 25658461]
88. hsa-miR-138-5p targets the mRNA of [this gene product] [miRTarBase; PMID 22921398, 32388607, 33856081]
89. hsa-miR-221 targets the mRNA of [this gene product] [ncRDeathDB; PMID 19767219, 22152314, 24969479]
90. hsa-miR-221* targets the mRNA of [this gene product] [ncRDeathDB; PMID 19767219, 22152314, 24969479]
91. hsa-let-7d targets the mRNA of [this gene product] [ncRDeathDB; PMID 22699519, 24356076]
92. hsa-let-7d-3p targets the mRNA of [this gene product] [ncRDeathDB; PMID 22699519, 24356076]
93. hsa-miR-133a-5p targets the mRNA of [this gene product] [ncRDeathDB; PMID 25421410, 25658461]
94. hsa-miR-139 targets the mRNA of [this gene product] [miRTarBase, ncRDeathDB; PMID 37794118, 24885920]
95. hsa-miR-155* targets the mRNA of [this gene product] [miRDeathDB, ncRDeathDB; PMID 18006822, 25598954]
96. hsa-miR-155-5p targets the mRNA of [this gene product] [miRDeathDB, ncRDeathDB; PMID 18006822, 25598954]
97. hsa-miR-21 targets the mRNA of [this gene product] [ncRDeathDB; PMID 18841558, 20633539]
98. hsa-miR-21* targets the mRNA of [this gene product] [ncRDeathDB; PMID 18841558, 20633539]
99. hsa-miR-29b-1-5p targets the mRNA of [this gene product] [miRTarBase, ncRDeathDB; PMID 38934067, 21951844]
100. hsa-miR-30b* targets the mRNA of [this gene product] [ncRDeathDB; PMID 22964638, 23968872]
101. hsa-miR-30b-5p targets the mRNA of [this gene product] [ncRDeathDB; PMID 22964638, 23968872]
102. hsa-miR-421 targets the mRNA of [this gene product] [miRTarBase, ncRDeathDB; PMID 25041019, 27016414]
103. hsa-let-7a targets the mRNA of [this gene product] [miRDeathDB, miRTarBase, miRecords, ncRDeathDB; PMID 18758960]
104. hsa-let-7a-2* targets the mRNA of [this gene product] [ncRDeathDB; PMID 18758960]
105. hsa-let-7a-3p targets the mRNA of [this gene product] [miRDeathDB, ncRDeathDB; PMID 18758960]
106. hsa-let-7b* targets the mRNA of [this gene product] [miRTarBase; PMID 26296645]
107. hsa-let-7e* targets the mRNA of [this gene product] [ncRDeathDB; PMID 21827835]
108. hsa-let-7e-5p targets the mRNA of [this gene product] [ncRDeathDB; PMID 21827835]
109. hsa-let-7g targets the mRNA of [this gene product] [ncRDeathDB; PMID 24252910]
110. hsa-let-7g* targets the mRNA of [this gene product] [ncRDeathDB; PMID 24252910]
111. hsa-miR-1-3p targets the mRNA of [this gene product] [ncRDeathDB; PMID 18818206]
112. hsa-miR-1-5p targets the mRNA of [this gene product] [ncRDeathDB; PMID 18818206]
113. hsa-miR-107 targets the mRNA of [this gene product] [miRTarBase; PMID 38828010]
114. hsa-miR-125a targets the mRNA of [this gene product] [ncRDeathDB; PMID 25116893]
115. hsa-miR-125a-3p targets the mRNA of [this gene product] [ncRDeathDB; PMID 25116893]
116. hsa-miR-125b targets the mRNA of [this gene product] [ncRDeathDB; PMID 19890372]
117. hsa-miR-125b-1-3p targets the mRNA of [this gene product] [ncRDeathDB; PMID 19890372]
118. hsa-miR-125b-2* targets the mRNA of [this gene product] [ncRDeathDB; PMID 19890372]
119. hsa-miR-132 targets the mRNA of [this gene product] [ncRDeathDB; PMID 25676267]
120. hsa-miR-132* targets the mRNA of [this gene product] [ncRDeathDB; PMID 25676267]
121. hsa-miR-140 targets the mRNA of [this gene product] [ncRDeathDB; PMID 25538945]
122. hsa-miR-145 targets the mRNA of [this gene product] [miRDeathDB; PMID 18006822]
123. hsa-miR-145-3p targets the mRNA of [this gene product] [miRDeathDB; PMID 18006822]
124. hsa-miR-146;hsa-miR-146a targets the mRNA of [this gene product] [ncRDeathDB; PMID 25596948]
125. hsa-miR-146a-3p targets the mRNA of [this gene product] [ncRDeathDB; PMID 25596948]
126. hsa-miR-148b targets the mRNA of [this gene product] [ncRDeathDB; PMID 25627001]
127. hsa-miR-148b-5p targets the mRNA of [this gene product] [ncRDeathDB; PMID 25627001]
128. hsa-miR-150 targets the mRNA of [this gene product] [miRDeathDB, ncRDeathDB; PMID 18006822]
129. hsa-miR-150-3p targets the mRNA of [this gene product] [miRDeathDB, ncRDeathDB; PMID 18006822]
130. hsa-miR-15a-3p targets the mRNA of [this gene product] [ncRDeathDB; PMID 23353574]
131. hsa-miR-181a-2-3p targets the mRNA of [this gene product] [ncRDeathDB; PMID 20145152]
132. hsa-miR-181a-5p targets the mRNA of [this gene product] [ncRDeathDB; PMID 20145152]
133. hsa-miR-181c targets the mRNA of [this gene product] [miRTarBase; PMID 36676955]
134. hsa-miR-184 targets the mRNA of [this gene product] [ncRDeathDB; PMID 24183204]
135. hsa-miR-188 targets the mRNA of [this gene product] [miRDeathDB; PMID 18006822]
136. hsa-miR-188-3p targets the mRNA of [this gene product] [miRDeathDB; PMID 18006822]
137. hsa-miR-203a-3p targets the mRNA of [this gene product] [ncRDeathDB; PMID 21354697]
138. hsa-miR-205-3p targets the mRNA of [this gene product] [ncRDeathDB; PMID 23212344]
139. hsa-miR-205-5p targets the mRNA of [this gene product] [ncRDeathDB; PMID 23212344]
140. hsa-miR-210-3p targets the mRNA of [this gene product] [ncRDeathDB; PMID 24930954]
141. hsa-miR-210-5p targets the mRNA of [this gene product] [ncRDeathDB; PMID 24930954]
142. hsa-miR-213;hsa-miR-181a* targets the mRNA of [this gene product] [ncRDeathDB; PMID 20145152]
143. hsa-miR-224-5p targets the mRNA of [this gene product] [miRTarBase; PMID 26307684]
144. hsa-miR-23a* targets the mRNA of [this gene product] [ncRDeathDB; PMID 22653319]
145. hsa-miR-23a-3p targets the mRNA of [this gene product] [ncRDeathDB; PMID 22653319]
146. hsa-miR-296 targets the mRNA of [this gene product] [ncRDeathDB; PMID 24751812]
147. hsa-miR-29b targets the mRNA of [this gene product] [ncRDeathDB; PMID 21951844]
148. hsa-miR-29b-2* targets the mRNA of [this gene product] [ncRDeathDB; PMID 21951844]
149. hsa-miR-302b targets the mRNA of [this gene product] [ncRDeathDB; PMID 23845851]
150. hsa-miR-302b-5p targets the mRNA of [this gene product] [ncRDeathDB; PMID 23845851]
151. hsa-miR-30c targets the mRNA of [this gene product] [ncRDeathDB; PMID 22964638]
152. hsa-miR-30c-1* targets the mRNA of [this gene product] [ncRDeathDB; PMID 22964638]
153. hsa-miR-30c-2* targets the mRNA of [this gene product] [ncRDeathDB; PMID 22964638]
154. hsa-miR-30d-3p targets the mRNA of [this gene product] [ncRDeathDB; PMID 22058146]
155. hsa-miR-30d-5p targets the mRNA of [this gene product] [miRTarBase, ncRDeathDB; PMID 22058146]
156. hsa-miR-30e-5p;hsa-miR-30e targets the mRNA of [this gene product] [miRTarBase; PMID 26895377]
157. hsa-miR-34b-3p targets the mRNA of [this gene product] [ncRDeathDB; PMID 23155254]
158. hsa-miR-34b;hsa-miR-34b* targets the mRNA of [this gene product] [ncRDeathDB; PMID 23155254]
159. hsa-miR-34c-3p targets the mRNA of [this gene product] [ncRDeathDB; PMID 23155254]
160. hsa-miR-34c-5p targets the mRNA of [this gene product] [ncRDeathDB; PMID 23155254]
161. hsa-miR-365 targets the mRNA of [this gene product] [ncRDeathDB; PMID 22072615]
162. hsa-miR-365a-5p targets the mRNA of [this gene product] [ncRDeathDB; PMID 22072615]
163. hsa-miR-376a* targets the mRNA of [this gene product] [ncRDeathDB; PMID 23373993]
164. hsa-miR-376a-3p targets the mRNA of [this gene product] [ncRDeathDB; PMID 23373993]
165. hsa-miR-378;hsa-miR-378* targets the mRNA of [this gene product] [ncRDeathDB; PMID 22119805]
166. hsa-miR-378a-3p targets the mRNA of [this gene product] [ncRDeathDB; PMID 22119805]
167. hsa-miR-378b targets the mRNA of [this gene product] [ncRDeathDB; PMID 22119805]
168. hsa-miR-378c targets the mRNA of [this gene product] [ncRDeathDB; PMID 22119805]
169. hsa-miR-378d targets the mRNA of [this gene product] [ncRDeathDB; PMID 22119805]
170. hsa-miR-378e targets the mRNA of [this gene product] [ncRDeathDB; PMID 22119805]
171. hsa-miR-378f targets the mRNA of [this gene product] [ncRDeathDB; PMID 22119805]
172. hsa-miR-378g targets the mRNA of [this gene product] [ncRDeathDB; PMID 22119805]
173. hsa-miR-378h targets the mRNA of [this gene product] [ncRDeathDB; PMID 22119805]
174. hsa-miR-378i targets the mRNA of [this gene product] [ncRDeathDB; PMID 22119805]
175. hsa-miR-378j targets the mRNA of [this gene product] [ncRDeathDB; PMID 22119805]
176. hsa-miR-423 targets the mRNA of [this gene product] [ncRDeathDB; PMID 24751812]
177. hsa-miR-449 targets the mRNA of [this gene product] [ncRDeathDB; PMID 21418558]
178. hsa-miR-449b-3p targets the mRNA of [this gene product] [ncRDeathDB; PMID 21418558]
179. hsa-miR-449b-5p targets the mRNA of [this gene product] [ncRDeathDB; PMID 21418558]
180. hsa-miR-449c* targets the mRNA of [this gene product] [ncRDeathDB; PMID 21418558]
181. hsa-miR-449c-5p targets the mRNA of [this gene product] [ncRDeathDB; PMID 21418558]
182. hsa-miR-451a targets the mRNA of [this gene product] [ncRDeathDB; PMID 24841638]
183. hsa-miR-451b targets the mRNA of [this gene product] [ncRDeathDB; PMID 24841638]
184. hsa-miR-495-3p targets the mRNA of [this gene product] [ncRDeathDB; PMID 25466836]
185. hsa-miR-495-5p targets the mRNA of [this gene product] [ncRDeathDB; PMID 25466836]
186. hsa-miR-497 targets the mRNA of [this gene product] [ncRDeathDB; PMID 23886135]
187. hsa-miR-497-3p targets the mRNA of [this gene product] [ncRDeathDB; PMID 23886135]
188. hsa-miR-548c-5p targets the mRNA of [this gene product] [ncRDeathDB; PMID 23077462]
189. hsa-miR-574-3p targets the mRNA of [this gene product] [ncRDeathDB; PMID 23554959]
190. hsa-miR-582-5p targets the mRNA of [this gene product] [ncRDeathDB; PMID 24805821]
191. hsa-miR-885-3p targets the mRNA of [this gene product] [ncRDeathDB; PMID 22071691]
192. hsa-miR-885-5p targets the mRNA of [this gene product] [miRTarBase; PMID 23271051]
193. hsa-miR-96-3p targets the mRNA of [this gene product] [miRDeathDB; PMID 18006822]
194. hsa-miR-98 targets the mRNA of [this gene product] [miRTarBase; PMID 26367177]
195. 135421197 activates [this gene product] [SIGNOR; PMID 16936720]
196. Small molecules without a cited paper, each acts on [this gene product]: 31703, 36314 [CancerDrugsDB]
197. HIF1A-AS1 acts on [this gene product] [ncRDeathDB; PMID 25550800]
198. MALAT1 acts on [this gene product] [ncRDeathDB; PMID 20937273]
199. MEG3 acts on [this gene product] [ncRDeathDB; PMID 25358633]
200. T-ALL-R-lncR1 acts on [this gene product] [ncRDeathDB; PMID 23906015]
201. Cleavage at Asp9 by CASP4 [HPRD; PMID 9233763]
202. Dephosphorylation at Ser150 by PPP2R5B [SIGNOR; PMID 15569672]; PPP2CA [DEPOD; PMID 15569672]; PPP2CB [DEPOD; PMID 15569672]
203. Phosphorylation at Ser150 by MAPK14 [KEA, PhosphoSite, SIGNOR, phosphoELM; PMID 14970175]; PPP2R5B [SIGNOR; PMID 15569672]
204. Cleavage at Asp175 by CASP4 [HPRD; PMID 9233763, 9694885]; GZMB [HPRD; PMID 9233763, 9694885]; CASP8 [HPRD; PMID 11437602]
205. Binding partners, no direction known: AFP [HINT, InnateDB; PMID 19267404, 31811908]; AKT2 [InnateDB, SPIKE; PMID 17544405]; AKT3 [InnateDB, Lit-BM-17, SPIKE; PMID 17544405, 25241761]; ARHGDIA [HINT, InnateDB; PMID 18723680, 19559631]; [this gene product] [HINT, HPRD; PMID 10821855, 11257232, 12408711, 12563278, 15115390, 16781734, 16787777, 16866351, 16970398, 18768468, 18780184, 19283487, 19836248, 20580860, 21821879, 22304005, 22607239, 23333429, 23650375, 25079698, 25343534, 27367566, 27681633, 29414778, 31334631, 35059567, 35642311, 36423631, 7596430, 7983002, 8673606, 9045680]; CFLAR [CancerCellMap, HPRD, Lit-BM-17, NetPath, SPIKE; PMID 9208847, 9326610, 16189514]; DCTN1 [HPRD, SPIKE; PMID 11425872, 16189514]; DEDD [HPRD, SPIKE; PMID 12235123, 16189514]; HCLS1 [BioGRID, HINT, HPRD, Lit-BM-17, SPIKE; PMID 11988074, 11689006, 25241761, 16713569]; HSPD1 [BioGRID, Cui2007, HPRD, SPIKE; PMID 10205159, 10205158, 16189514]; IL18 [HPRD, InnateDB; PMID 9334240]; LMNB1 [HPRD, SPIKE; PMID 11901153, 16189514]; NMT2 [HINT, HPRD, IntAct, SPIKE; PMID 16530191, 23150525]; PLA2G4A [HPRD, InnateDB; PMID 9875225]; PLEC [Cui2007, Wang]; PTGES3 [HINT, InnateDB; PMID 18723680, 19559631, 22451931]; SREBF2 [ELM, HPRD; PMID 8605870]; TRAF1 [HPRD, SPIKE; PMID 11098060, 16713569]; TRAF3 [BioGRID, HINT, HPRD; PMID 11261798, 11098060]; WNK3 [Lit-BM-17, SPIKE; PMID 16501604, 17145710]

Intercellular roles and location: intracellular, receptor
SIGNOR pathways: Alzheimer; COVID-19 Causal Network; Death Receptor Signaling; Inhibition of Apoptosis; Mitochondrial Control of Apoptosis; Parkinson; SARS-COV APOPTOSIS; TNF-alpha Signaling
NetPath pathways: Advanced glycation end-products (AGE/RAGE); Alpha6 Beta4 Integrin; Androgen receptor (AR); B cell receptor (BCR); Brain-derived neurotrophic factor (BDNF); Corticotropin-releasing hormone (CRH); Fibroblast growth factor-1 (FGF1); Gastrin; Ghrelin; Interleukin-6 (IL-6); Oncostatin-M (OSM); Prolactin; TNF-related weak inducer of apoptosis (TWEAK); Thyroid-stimulating hormone (TSH); Tumor necrosis factor (TNF) alpha

Target: CASP3
Identifier: P42574
Protein name: Caspase-3